Candidate Homo sapiens genes, from OCR of the figure and alias matching: IDO1, TPH1, CRAT

Caption: . Schematic pathway of bladder cancer-associated metabolic signatures in bladder cancer patients. CPT, carnitine palmitoyltransferase; CACT, carnitine/acylcarnitine translocase; CRAT, carnitine O-acetyltransferase; TPH, tryptophan hydroxylase; IDO, indoleamine 2,3-dioxygenase.
Paper: Metabolic Pathway Signatures Associated with Urinary Metabolite Biomarkers Differentiate Bladder Cancer Patients from Healthy Controls. Won Tae Kim, et al. Yonsei Med J. 2016 Jul 1;57(4):865-871. PMC4951461, Fig. 2
Pathway figure: Metabolic Pathway Signatures Associated with Urinary Metabolite Biomarkers Differentiate Bladder Cancer Patients from Healthy Controls
